Organism: Saccharomyces cerevisiae S288C
Source: YHTP2008, clusters from affinity purification and mass spectrometry

Subunits:
- CLP1
- IMD2
- PCF11
- RNA14
- RNA15

Related known complex: pre mRNA3'-end processing factor CFI

Complex: High-throughput cluster 90